Automatic matches of the figure's words to Homo sapiens gene names (unchecked): SMO, DIP, GAS1, SKI

Caption: A simplified Hh signaling pathway, constructed from combined Drosophila and mammalian data. Hh is targeted to the endoplasmic reticulum by its signal peptide, is palmitoylated at its amino terminus by Rasp/Skinny Hedgehog (Ski), and autoprocessed. Lipidated HhN (M-HhN) is released by Dispatched (Disp) and forms multimers or associates with lipoproteins (LP) in the extracellular environment []. A number of molecules can interact with M-HhN and propagate or modulate its trafficking: the Dally-like protein (Dlp), which is modified by the heparan sulfate (HS) polymerases Tout-velu (Ttv), Sister of tout-velu (Sotv), and Brother of tout-velu (Botv), all members of the EXT family; the Hedgehog-interacting protein (Hip); and the Growth-arrest-specific 1 (Gas1) protein. Hip and Gas1 are not present in Drosophila. Megalin (Meg) is most probably involved in the recycling of M-HhN. Ihog is thought to function as co-receptor for M-HhN. M-HhN acts as an antagonistic ligand that represses the function of the receptor Patched (Ptc), a 12-transmembrane protein related to Disp. Binding of M-HhN to Ptc results in internalization. Smoothened (Smo) is a seven-pass membrane receptor, which is key for the transmission of the signal to the nucleus in the Hh pathway. Smo is inhibited by Ptc when not bound by M-HhN. When the inhibitory function of Ptc is released by M-HhN, Smo can translocate to the plasma membrane or - in mammals - to the primary cilium, and active Smo is phosphorylated (red P). Ptc may secrete pro-vitamin D3 or related compounds (D3) to inhibit Smo. Conversely, oxysterols (Oxy) can indirectly activate Smo [,]. The Hh pathway downstream of Smo displays some important differences between Drosophila and mammals. In Drosophila, when Smo is active, the signal passes through a complex comprising the kinesin-like molecule Costal 2 (Cos2), Fused (Fu), Suppressor of fused (Su(fu)) and Cubitus interruptus (Ci), leading to the release of Ci, which can then enter the nucleus to activate transcription. When Smo is inhibited, the Cos2/Fu/Su(fu)/Ci complex remains associated with microtubules, Ci is phosphorylated and is cleaved by Cos2. The Ci fragment now acts as a transcriptional repressor. In mammals, the targeting of Smo to primary cilia is essential for signal transduction. No obvious equivalents of Cos2 and Fu exist in mammals. Instead, Su(fu) has a more prominent role in inhibiting the pathway. Gli1, Gli2, and Gli3 are the mammalian homologs of Ci; Gli1 and Gli2 activate transcription when Smo is active, whereas Gli3 is processed and becomes a repressor when Smo is inhibited. A number of components in the pathway, in particular downstream of Smo, are not shown in this figure.
Paper: The Hedgehog protein family. Thomas R Bürglin. Genome Biol. 2008;9(11):241-241. PMC2614485, F6
Pathway figure: A simplified Hh signaling pathway, constructed from combined Drosophila and mammalian data
